A compound

## Properties
Formula: C110H207N2O26P2R

## Reactions
Palmitoylphosphatidylcholine + Hexa-acyl lipid A in lipopolysaccharide <=> 2-Acyl-sn-glycero-3-phosphocholine + this compound (R11223, EC 2.3.1.251)

## Classification
Lipids > SL  Saccharolipids > SL02 Acylaminosugar glycans

Name of this compound: Hepta-acyl lipid A in lipopolysaccharide
KEGG compound C21194

## Comment
Generic compound in reaction hierarchy
R = R core and O-antigen

## Cross-references
PubChem: 315431317
